Caption: Potential energy surface with products resulting from the addition of the N-side of the cyano radical. Energies (kJ/mol) were computed at the CCSD­(T)//B3LYP/aug-cc-pVTZ level. Shown in red is the most favorable pathway, with the energy values calculated also at the CBS level
Paper: Dicyanoacetylene
(NC4N) Formation in the
CN + Cyanoacetylene (HC3N) Reaction: A Combined Crossed-Molecular
Beams and Theoretical Study. Emília Valença Ferreira de Aragão, et al. ACS Earth Space Chem. 2025 Jul 31;9(8). PMC12376185, F8
Pathway figure: Energy surface with products resulting from the addition of the N-side of the cyano radical
